MNXR136416: PASYN_HP

Reaction: sn-glycerol 3-phosphate + myristoyl-[acyl-carrier protein] + 19 carbon cyclopropane-ACP = 2 ACP + Phosphatidic acid Hp specific
Not balanced or not checked.
Compounds:
- sn-glycerol 3-phosphate (MNXM66; chebi:57597), C3H7O6P, charge -2, SMILES O=P([O-])([O-])OC[C@H](O)CO
- myristoyl-[acyl-carrier protein] (MNXM728548; chebi:50651), C14H27OS*, charge 0, SMILES [*]SC(=O)CCCCCCCCCCCCC
- 19 carbon cyclopropane-ACP (MNXM91847; biggM:c190cACP)
- ACP (MNXM740696; seedM:cpd11493)
- Phosphatidic acid Hp specific (MNXM7646; biggM:pa_Hp)

The same reaction in each source database:
- ModelSEED rxn10926 (PASYN_HP; PhosphatidicacidsynthaseHpspecific): Glycerol-3-phosphate + Myristoyl-ACP + 19carboncyclopropane-ACP = 2 ACP + PhosphatidicacidHpspecific
